EC 2.1.1.57: methyltransferase cap1 (BRENDA) (part 1 of 2)
Reaction: S-adenosyl-L-methionine + a 5'-(N7-methyl 5'-triphosphoguanosine)-(purine-ribonucleotide)-[mRNA] = S-adenosyl-L-homocysteine + a 5'-(N7-methyl 5'-triphosphoguanosine)-(2'-O-methyl-purine-ribonucleotide)-[mRNA]
Class: Transferases > Transferring one-carbon groups > Methyltransferases
Synonyms: (nucleoside-2'-O-)-methyltransferase, (nucleoside-2'O)-methyltransferase, 2'-O methyltransferase, 2'-O MTase, 2'-O-methyltransferase, 2'-O-MTase, 2'O methyltransferase, 2'O-MTase, 2'OMTases, cap-specific 2'-O-methyltransferase, cap1 2-O'-ribose methyltransferase, EC 2.1.1.58, FtsJ methyltransferase domain-containing 2, FTSJD2, ISG95, L protein domain VI, large polymerase protein domain VI, messenger ribonucleate nucleoside 2'-methyltransferase, messenger RNA (nucleoside-2'-)-methyltransferase, methyltransferase, messenger ribonucleate nucleoside 2'-, mRNA (nucleoside-2'-O)-methyltransferase, mRNA 5' cap-specific (nucleoside-2'-O)-methyltransferase, mRNA cap (nucleoside-2'-O)-methyltransferase, mRNA cap methyltransferase, mRNA cap-specific 2'-O-methyltransferase, MT57, Mtr1, nonstructural protein 16, nonstructural protein 16 methyltransferase, nonstructural protein 5 methyltransferase, NS5, NS5 MTase, NS5MTase, nsp10/16 complex, nsp10/nsp16 complex, nsp16, nsp16 protein, nsp16/nsp10 protein complex, ribose 2'-O methyltransferase, RNA (nucleoside-2'O)-methyltransferase, RNA cap 2'-O-methyltransferase, RNA cap 2'-O-MTase, RNA cap 2'O-MTase, S-adenosyl-L-methionine-dependent mRNA cap MTase, TbMT48, TbMT57, VP39, VP4
MetaCyc pathways: mRNA capping II

Pugh, C.S.G.; Borchardt, R.T. Effects of S-adenosylhomocysteine analogues on vaccinia viral messenger ribonucleic acid synthesis and methylation (1982), Biochemistry, 21, 1535-1541.
Organisms: Vaccinia virus, Vaccinia virus WR
Natural substrates and products: S-adenosyl-L-methionine + m7G(5')pppR-RNA -> S-adenosyl-L-homocysteine + m7G(5')pppRm-RNA (final step in formation of 7-methylguanosine(5')pppNm-cap structure of viral RNA) [Vaccinia virus, Vaccinia virus WR]
Substrates and products: S-adenosyl-L-methionine + m7G(5')pppR-RNA -> S-adenosyl-L-homocysteine + m7G(5')pppRm-RNA [Vaccinia virus, Vaccinia virus WR]
Inhibitors (-): 5',N8-Adenosyl-alpha,beta-diaminobutyric acid (moderate) [Vaccinia virus]; A9145C (strong) [Vaccinia virus]; S-(2-azaadenosyl)-L-homocysteine [Vaccinia virus]; S-(3'-aminoadenosyl)-L-homocysteine [Vaccinia virus]; S-(3-deazaadenosyl)-L-homocysteine (strong) [Vaccinia virus]; S-(8-azaadenosyl)-L-homocysteine (weak) [Vaccinia virus]; S-(N6-Dimethyl-3-deazaadenosyl)-L-homocysteine (weak) [Vaccinia virus]; S-(N6-Methyladenosyl)-L-homocysteine [Vaccinia virus]; S-Adenosyl-D-homocysteine [Vaccinia virus]; S-adenosyl-L-cysteine (moderate) [Vaccinia virus]; S-adenosyl-L-homocysteine (strong) [Vaccinia virus]; S-Adenosyl-L-homocysteine sulfone (strong) [Vaccinia virus]; S-adenosyl-L-homocysteine sulfoxide (strong) [Vaccinia virus]; S-Aristeromycinyl-L-homocysteine [Vaccinia virus]; S-Cytidyl-L-homocysteine (weak) [Vaccinia virus]; S-Inosyl-L-homocysteine (weak) [Vaccinia virus]; S-Tubercidinyl-L-homocysteine (strong) [Vaccinia virus]; S-Uridyl-L-homocysteine (weak) [Vaccinia virus]; sinefungin (strong) [Vaccinia virus]
Ki: 0.00000018 mM for A9145C [Vaccinia virus]; 0.0000075 mM for sinefungin [Vaccinia virus]; 0.00053 mM for S-adenosyl-L-homocysteine [Vaccinia virus]; 0.0012 mM for S-Adenosyl-L-homocysteine sulfone [Vaccinia virus]; 0.0012 mM for S-adenosyl-L-homocysteine sulfoxide [Vaccinia virus]; 0.0012 mM for S-Tubercidinyl-L-homocysteine [Vaccinia virus]; 0.0021 mM for S-(3-deazaadenosyl)-L-homocysteine [Vaccinia virus]; 0.0026 mM for S-Aristeromycinyl-L-homocysteine [Vaccinia virus]; 0.0046 mM for S-(3'-aminoadenosyl)-L-homocysteine [Vaccinia virus]; 0.009 mM for S-(N6-Methyladenosyl)-L-homocysteine [Vaccinia virus]; 0.014 mM for S-Adenosyl-D-homocysteine [Vaccinia virus]; 0.058 mM for S-adenosyl-L-cysteine [Vaccinia virus]
Localisation: viral nucleocapsid [Vaccinia virus]

Ensinger, M.J.; Martin, S.A.; Paoletti, E.; Moss, B. Modification of the 5-terminus of mRNA by soluble guanylyl and methyl transferases from vaccinia virus (1975), Proc. Natl. Acad. Sci. USA, 72, 2525-2529.
Organisms: Vaccinia virus, Vaccinia virus WR
Substrates and products: poly(A) and internal nucleotides of RNA [Vaccinia virus, Vaccinia virus WR]; S-adenosyl-L-methionine + m7G(5')pppR-RNA -> S-adenosyl-L-homocysteine + m7G(5')pppRm-RNA (unmethylated vaccinia virus mRNA) [Vaccinia virus, Vaccinia virus WR]; S-adenosyl-L-methionine + m7G(5')pppR-RNA -> S-adenosyl-L-homocysteine + m7G(5')pppRm-RNA (methylates 2'-O-position of penultimate nucleoside of RNA, no methylation of internal sites) [Vaccinia virus, Vaccinia virus WR]
Inhibitors (-): EDTA [Vaccinia virus]
Localisation: viral nucleocapsid [Vaccinia virus]
pH optimum: 7.6 (assay at) [Vaccinia virus]
Temperature optimum: 37 °C (assay at) [Vaccinia virus]
Purification: solubilized from viral core [Vaccinia virus]

Ramadevi, N.; Burroughs, N.J.; Mertens, P.P.C.; Jones, I.M. Capping and methylation of mRNA by purified recombinant VP4 protein of bluetongue virus (1998), Proc. Natl. Acad. Sci. USA, 95, 13537-13542.
Organisms: bluetongue virus
Protein: enzyme activity belongs to VP4 protein
Substrates and products: S-adenosyl-L-methionine + m7G(5')pppR-RNA -> S-adenosyl-L-homocysteine + m7G(5')pppRm-RNA; S-adenosyl-L-methionine + m7GpppG -> S-adenosyl-L-homocysteine + m7GpppGm
Localisation: viral nucleocapsid
pH optimum: 7.5 (assay at)
Temperature optimum: 30 °C (assay at)
Cloning: expression of VP4 protein in Spodoptera frugiperda cells
Purification: recombinant from Spodoptera frugiperda cells

Barbosa, E.; Moss, B. mRNA(nucleoside-2-)-methyltransferase from vaccinia virus. Purification and physical properties (1978), J. Biol. Chem., 253, 7692-7697.
Organisms: Vaccinia virus, Vaccinia virus WR
Substrates and products: S-adenosyl-L-methionine + m7G(5')pppR-RNA -> S-adenosyl-L-homocysteine + m7G(5')pppRm-RNA (specific, in vitro methyl group acceptors are polyribonucleosides containing 7-methylguanine(5')pppG-terminals) [Vaccinia virus, Vaccinia virus WR]; S-adenosyl-L-methionine + m7G(5')pppR-RNA -> S-adenosyl-L-homocysteine + m7G(5')pppRm-RNA (brome mosaic virus RNA ending in m7G(5')pppG as substrate) [Vaccinia virus, Vaccinia virus WR]
Specific activity: 0.00000233 µmol/min/mg (purified enzyme) [Vaccinia virus]
Localisation: viral nucleocapsid [Vaccinia virus]
Subunits: monomer (1 * 38000, SDS-PAGE) [Vaccinia virus]
Molecular weight: 33000 Da (gel filtration) [Vaccinia virus]; 36000 Da (sucrose density gradient centrifugation) [Vaccinia virus]; 38000 Da (gel filtration) [Vaccinia virus]
pH optimum: pI: 8.4 [Vaccinia virus]; 7.6 (assay at) [Vaccinia virus]
Temperature optimum: 37 °C (assay at) [Vaccinia virus]
Storage: -20°C, several months [Vaccinia virus]; 4°C, several months [Vaccinia virus]
Purification: affinity chromatography on ADP-Sepharose [Vaccinia virus]

Barbosa, E.; Moss, B. mRNA(nucleoside-2-)-methyltransferase from vaccinia virus. Characteristics and substrate specificity (1978), J. Biol. Chem., 253, 7698-7702.
Organisms: Vaccinia virus, Vaccinia virus WR
Reaction and mechanism: S-adenosyl-L-methionine + a 5'-(N7-methyl 5'-triphosphoguanosine)-(ribonucleotide)-[mRNA] = S-adenosyl-L-homocysteine + a 5'-(N7-methyl 5'-triphosphoguanosine)-(2'-O-methyl-ribonucleotide)-[mRNA] (R may be guanine or adenosine, mechanism) [Vaccinia virus]
Natural substrates and products: S-adenosyl-L-methionine + m7G(5')pppR-RNA -> S-adenosyl-L-homocysteine + m7G(5')pppRm-RNA (final step in formation of 7-methylguanosine(5')pppNm-cap structure of viral RNA) [Vaccinia virus]
Substrates and products: no substrates are RNAs with pN-, ppN-, guanine(5')pppN-terminals [Vaccinia virus, Vaccinia virus WR]; S-adenosyl-L-methionine + brome mosaic virus RNA <=> ? [Vaccinia virus]; S-adenosyl-L-methionine + m7G(5')pppR-RNA -> S-adenosyl-L-homocysteine + m7G(5')pppRm-RNA (poor substrates are m7GpppN-dinucleotides; product: mRNA containing a 2'-O-methylpurine cap, R may be guanine or adenosine, prereplicative viral product) [Vaccinia virus, Vaccinia virus WR]; S-adenosyl-L-methionine + m7G(5')pppR-RNA -> S-adenosyl-L-homocysteine + m7G(5')pppRm-RNA (much less active with poly(G), poly(U) and poly(C); product: mRNA containing a 2'-O-methylpurine cap, R may be guanine or adenosine, prereplicative viral product) [Vaccinia virus, Vaccinia virus WR]; S-adenosyl-L-methionine + m7G(5')pppR-RNA -> S-adenosyl-L-homocysteine + m7G(5')pppRm-RNA (unmethylated vaccinia virus mRNA; product: mRNA containing a 2'-O-methylpurine cap, R may be guanine or adenosine, prereplicative viral product) [Vaccinia virus, Vaccinia virus WR]; S-adenosyl-L-methionine + m7G(5')pppR-RNA -> S-adenosyl-L-homocysteine + m7G(5')pppRm-RNA (methylates 2'-O-position of penultimate nucleoside of RNA, no methylation of internal sites; product: mRNA containing a 2'-O-methylpurine cap, R may be guanine or adenosine, prereplicative viral product) [Vaccinia virus, Vaccinia virus WR]; S-adenosyl-L-methionine + m7G(5')pppR-RNA -> S-adenosyl-L-homocysteine + m7G(5')pppRm-RNA (best substrates are poly(A)-nucleosides and poly-(I)-nucleosides with m7G(5')pppN-ends; product: mRNA containing a 2'-O-methylpurine cap, R may be guanine or adenosine, prereplicative viral product) [Vaccinia virus]; S-adenosyl-L-methionine + m7G(5')pppR-RNA -> S-adenosyl-L-homocysteine + m7G(5')pppRm-RNA (specific, in vitro methyl group acceptors are polyribonucleosides containing 7-methylguanine(5')pppG-terminals; product: mRNA containing a 2'-O-methylpurine cap, R may be guanine or adenosine, prereplicative viral product) [Vaccinia virus]; S-adenosyl-L-methionine + m7G(5')pppR-RNA -> S-adenosyl-L-homocysteine + m7G(5')pppRm-RNA (brome mosaic virus RNA ending in m7G(5')pppG as substrate; product: mRNA containing a 2'-O-methylpurine cap, R may be guanine or adenosine, prereplicative viral product) [Vaccinia virus]
Metals and ions: no divalent cations required [Vaccinia virus]
Inhibitors (-): 7-methylguanosine(5')pppN-dinucleotides (weak, competitive) [Vaccinia virus]; no inhibition by poly(A), poly(U), poly(C) or poly(G) [Vaccinia virus]; NaCl (above 0.05 M) [Vaccinia virus]; S-adenosyl-L-homocysteine [Vaccinia virus]
KM: 0.000005 mM for brome mosaic virus RNA [Vaccinia virus]; 0.002 mM for S-adenosyl-L-methionine [Vaccinia virus]
Localisation: viral nucleocapsid [Vaccinia virus]
pH optimum: 7.5 [Vaccinia virus]
pH range: 6.6-8.1 (about half-maximal activity at pH 6.6 and 8.1) [Vaccinia virus]
Temperature optimum: 37 °C [Vaccinia virus]
Thermal stability: 50 °C (and below, stable in the presence of 10% v/v glycerol and 250 mg/l bovine serum albumin) [Vaccinia virus]; 59 °C (rapid inactivation) [Vaccinia virus]
Stability: bovine serum albumin stabilizes [Vaccinia virus]; glycerol, 10% v/v stabilizes [Vaccinia virus]

Pugh, C.S.G.; Borchardt, R.T.; Stone, H.O. Sinefungin, a potent inhibitor of virion mRNA(guanine-7-)-methyltransferase, mRNA(nucleoside-2-)-methyltransferase, and viral multiplication (1978), J. Biol. Chem., 253, 4075-4077.
Organisms: Vaccinia virus, Vaccinia virus WR
Inhibitors (-): A9145C (i.e. amino acid modified structure analogue of adenosyl-L-homocysteine, competitive) [Vaccinia virus]; S-adenosyl-L-homocysteine (product inhibition, competitive) [Vaccinia virus]; sinefungin (i.e. A9145, competitive) [Vaccinia virus]
Ki: 0.00000134 mM for A9145C [Vaccinia virus]; 0.0000194 mM for sinefungin [Vaccinia virus]; 0.001 mM for S-adenosyl-L-homocysteine [Vaccinia virus]
Localisation: viral nucleocapsid [Vaccinia virus]

Langberg, S.R.; Moss, B. Post-transcriptional modifications of mRNA. Purification and characterization of cap I and cap II RNA (nucleoside-2-)-methyltransferases from HeLa cells (1981), J. Biol. Chem., 256, 10054-10060.
Organisms: Homo sapiens
Substrates and products: S-adenosyl-L-methionine + G(5')pppA-poly(A) <=> S-adenosyl-L-homocysteine + G(5')pppA-2'-OMe-poly(A); S-adenosyl-L-methionine + m7G(5')pppA-poly(A) <=> S-adenosyl-L-homocysteine + m7G(5')pppA-2'-OMe-poly(A); S-adenosyl-L-methionine + m7G(5')pppNmpN-RNA -> S-adenosyl-L-homocysteine + m7G(5')pppNmpNm-RNA (N: purin and pyrimidine nucleotides are methylated, enzyme: cap II-methyltransferase; product: i.e. cap II); S-adenosyl-L-methionine + m7G(5')pppNpN-RNA -> S-adenosyl-L-homocysteine + m7G(5')pppNmpN-RNA (i.e. cap O, N: purine and pyrimidine nucleotides are methylated, enzyme: cap I-methyltransferase, substrates are RNAs with a capped terminus with at least 2 additional nucleotides, G(5')pppNpNp; product: i.e. cap I); S-adenosyl-L-methionine + m7G(5')pppR-RNA -> S-adenosyl-L-homocysteine + m7G(5')pppRm-RNA (satellite tobacco necrosis virus); S-adenosyl-L-methionine + m7G(5')pppR-RNA -> S-adenosyl-L-homocysteine + m7G(5')pppRm-RNA (unmethylated vaccinia virus mRNA); S-adenosyl-L-methionine + m7G(5')pppR-RNA -> S-adenosyl-L-homocysteine + m7G(5')pppRm-RNA (best substrates are poly(A)-nucleosides and poly-(I)-nucleosides with m7G(5')pppN-ends); S-adenosyl-L-methionine + m7GpppApGp -> S-adenosyl-L-homocysteine + m7GpppAmpGp (i.e. capped dinucleotide, cap I-methyltransferase); S-adenosyl-L-methionine + m7GpppApGpUp -> S-adenosyl-L-homocysteine + m7GpppAmpGpUp (i.e. capped trinucleotide, cap I-methyltransferase); S-adenosyl-L-methionine + mononucleotide -> ? (such as m7GpppA or GpppA, poor substrates for cap I-methyltransferase)
Metals and ions: KCl (activation, 140-180 mM, cap I-methyltransferase)
Inhibitors (-): S-adenosyl-L-homocysteine (cap I-methyltransferase; strong)
KM: 0.0000014 mM for G(5')pppA-poly(A); 0.0000016 mM for m7G(5')pppA-poly(A); 0.0006 mM for S-adenosyl-L-methionine
Localisation: cytoplasm (cap I- and cap II-methyltransferase); nucleus (cap I-methyltransferase)
Source tissue: cell suspension culture
pH range: beginning from pH 6.9 continous increase of activity
Thermal stability: 37 °C (10 min stable); 44 °C (and above, inactivation after 20 min)
Purification: HeLa-cells, phosphocellulose chromatography

Schnierle, B.S.; Gershon, P.; Moss, B. Cap-specific mRNA (nucleoside-O2-)-methyltransferase and poly(A) polymerase stimulatory activities of vaccinia virus are mediated by a single protein (1992), Proc. Natl. Acad. Sci. USA, 89, 2897-2901.
Organisms: Vaccinia virus, Vaccinia virus WR
Natural substrates and products: S-adenosyl-L-methionine + m7G(5')pppR-RNA -> S-adenosyl-L-homocysteine + m7G(5')pppRm-RNA (RNA-polymerase holoenzyme has methyltransferase activity: the same protein acts as methyltransferase and poly(A)-polymerase stimulatory factor VP39) [Vaccinia virus, Vaccinia virus WR]
Substrates and products: S-adenosyl-L-methionine + m7G(5')pppR-RNA -> S-adenosyl-L-homocysteine + m7G(5')pppRm-RNA (brome mosaic virus RNA ending in m7G(5')pppG as substrate) [Vaccinia virus, Vaccinia virus WR]
Localisation: viral nucleocapsid [Vaccinia virus]
Molecular weight: 38000 Da (gel filtration) [Vaccinia virus]

Boone, R.F.; Ensinger, M.J.; Moss, B. Synthesis of mRNA guanylyltransferase and mRNA methyltransferases in cells infected with vaccinia virus (1977), J. Virol., 21, 475-483.
Organisms: Homo sapiens
Protein: HeLa S-3 cells infected with vaccinia virus, no activity in uninfected cells
Substrates and products: S-adenosyl-L-methionine + m7G(5')pppR-RNA -> S-adenosyl-L-homocysteine + m7G(5')pppRm-RNA (unmethylated vaccinia virus mRNA; product: mRNA containing a 2'-O-methylpurine cap, R may be guanine or adenosine, prereplicative viral product); S-adenosyl-L-methionine + m7G(5')pppR-RNA -> S-adenosyl-L-homocysteine + m7G(5')pppRm-RNA (specific, in vitro methyl group acceptors are polyribonucleosides containing 7-methylguanine(5')pppG-terminals; product: mRNA containing a 2'-O-methylpurine cap, R may be guanine or adenosine, prereplicative viral product); S-adenosyl-L-methionine + m7G(5')pppR-RNA -> S-adenosyl-L-homocysteine + m7G(5')pppRm-RNA (brome mosaic virus RNA ending in m7G(5')pppG as substrate; product: mRNA containing a 2'-O-methylpurine cap, R may be guanine or adenosine, prereplicative viral product)
Source tissue: cell suspension culture (HeLa S-3 cells)

Lockless, S.W.; Cheng, H.T.; Hodel, A.E.; Quiocho, F.A.; Gershon, P.D. Recognition of capped RNA substrates by VP39, the vaccinia virus-encoded mRNA cap-specific 2'-O-methyltransferase (1998), Biochemistry, 37, 8564-8574.
Organisms: Vaccinia virus
Protein: VP39 protein
Reaction and mechanism: S-adenosyl-L-methionine + a 5'-(N7-methyl 5'-triphosphoguanosine)-(ribonucleotide)-[mRNA] = S-adenosyl-L-homocysteine + a 5'-(N7-methyl 5'-triphosphoguanosine)-(2'-O-methyl-ribonucleotide)-[mRNA] (binding sites of the enzyme for the terminal cap nucleotide, m7G, the cap-proximal RNA, and for RNA, immediately downstream, are characterized)
Substrates and products: S-adenosyl-L-methionine + ApppGR-RNA -> ? (adenine-capped RNA, wild-type and mutants, indicating the redundancy of m7G-contact residues able to confer cap-type specificity); S-adenosyl-L-methionine + ApppGR-RNA -> ? (synthetic substrate with unusual cap structure, 20% activity compared to m7G-terminated substrates); S-adenosyl-L-methionine + m7G(5')pppR-RNA -> S-adenosyl-L-homocysteine + m7G(5')pppRm-RNA (adenine-capped RNA, wild-type and mutants, indicating the redundancy of m7G-contact residues able to confer cap-type specificity); S-adenosyl-L-methionine + m7GpppGp -> S-adenosyl-L-homocysteine + m7GpppGmp (substrate of minimal chain length for the cap-specific enzyme, m7GpppG is no substrate); S-adenosyl-L-methionine + m7GpppGpN -> S-adenosyl-L-homocysteine + m7GpppGmpN; S-adenosyl-L-methionine + m7GpppGpNp -> ?; S-adenosyl-L-methionine + m7GpppGpUbiotin-p -> ?; S-adenosyl-L-methionine + RNA chain length 2-6 nt <=> ?; S-adenosyl-L-methionine + RNA chain length 20-50 nt <=> ?
KM: 0.000005-0.000015 mM for RNA chain length 20-50 nt; 0.00016-0.00023 mM for RNA chain length 2-6 nt
Variants: D182A (m7G binding pocket mutant, mutagenesis, C-terminal truncated by 26 amino acids, lacks specific m7G-contact side chains and shows reduced activity, but remains cap-dependent); D182A/E233A (m7G binding pocket double mutant, mutagenesis, N-terminal glutathione-S-transferase-tagged, C-terminal truncated by 26 amino acids, lacks specific m7G-contact side chains and shows reduced activity, but remains cap-dependent); E233A (m7G binding pocket mutant, mutagenesis, N-terminal glutathione-S-transferase-tagged, C-terminal truncated by 26 amino acids, lacks specific m7G-contact side chains and shows reduced activity, but remains cap-dependent); F180A (m7G binding pocket mutant, mutagenesis, C-terminal truncated by 26 amino acids, lacks specific m7G-contact side chains and shows reduced activity, but remains cap-dependent); Y22A (m7G binding pocket mutant, mutagenesis, N-terminal glutathione-S-transferase-tagged, C-terminal truncated by 26 amino acids, lacks specific m7G-contact side chains and shows reduced activity, but remains cap-dependent)
pH optimum: 7.6 (assay at)
pH range: 6.5-8 (m7G- and A-capped RNA substrates)
Temperature optimum: 37 °C (assay at)
pH stability: binding site of the enzyme for RNA, immediately downstream, is pH-sensitive, above pH 7.5: dramatic increase of Km
Cloning: mutant enzymes are expressed in Escherichia coli and the tag is cleaved off
Purification: mutants recombinant from E. coli
Names used: mRNA cap-specific 2'-O-methyltransferase (i.e. VP39)

Egloff, M.P.; Benarroch, D.; Selisko, B.; Romette, J.L.; Canard, B. An RNA cap (nucleoside-2'-O-)-methyltransferase in the flavivirus RNA polymerase NS5: crystal structure and functional characterization (2002), EMBO J., 21, 2757-2768.
Organisms: Dengue virus
Protein: P12823 (type 2, NS5 protein)
Reaction and mechanism: S-adenosyl-L-methionine + a 5'-(N7-methyl 5'-triphosphoguanosine)-(ribonucleotide)-[mRNA] = S-adenosyl-L-homocysteine + a 5'-(N7-methyl 5'-triphosphoguanosine)-(2'-O-methyl-ribonucleotide)-[mRNA] (nucleotide binding analysis based on crystal structure)
Substrates and products: S-adenosyl-L-methionine + GpppACCCCC -> S-adenosyl-L-homocysteine + GpppAmCCCCC; S-adenosyl-L-methionine + m7G(5')pppR-RNA -> S-adenosyl-L-homocysteine + m7G(5')pppRm-RNA (His-tagged N-terminal part of NS5 protein, termed NS5MTaseDV, amino acids 1-296, utilizes methylated and unmethylated capped RNA, but not uncapped RNA); S-adenosyl-L-methionine + m7GpppACCCCC -> S-adenosyl-L-homocysteine + m7GpppAmCCCCC
Subunits: monomer (1 * 33000, recombinant truncated N-terminal protein, gel filtration, SDS-PAGE)
Molecular weight: 33000 Da (recombinant truncated N-terminal protein, gel filtration)
Crystal structure: hanging drop method at room temperature, 0.1 M sodium citrate pH 5.8, 1.2 M lithium sulfate, 0.5 M ammonium sulfate, vapour diffusion for 1 week, structure analysis with and without bound nucleotide, model
Cloning: cloning of His-tagged N-terminal part of NS5 protein, termed NS5MTaseDV, amino acids 1-296, overexpression in Escherichia coli
Purification: recombinant His-tagged N-terminal part of NS5 protein from E. coli
Names used: mRNA cap (nucleoside-2'-O)-methyltransferase (i.e. NS5)

Schnierle, B.S.; Gershon, P.D.; Moss, B. Mutational analysis of a multifunctional protein, with mRNA 5' cap-specific (nucleoside-2'-O-)-methyltransferase and 3'-adenylyltransferase stimulatory activities, encoded by vaccinia virus (1994), J. Biol. Chem., 269, 20700-20706.
Organisms: Vaccinia virus
Protein: VP39 protein
Substrates and products: S-adenosyl-L-methionine + m7G(5')pppR-RNA -> S-adenosyl-L-homocysteine + m7G(5')pppRm-RNA
Variants: C178S (point mutations, glutathione-S-transferase-tagged, exchange shows no effect); C272S (point mutations, glutathione-S-transferase-tagged, exchange shows no effect); 333-codon open-reading frame is cut out and expressed in Escherichia coli, reduced methyltransferase and RNA binding activity; charged amino acids Asp, Glu, His, Lys, Arg are exchanged for Ala by oligonucleotide-directed mutagenesis, glutathione-S-transferase-tagged, 11 of 21 Ala-mutants show reduced activity, 4 show increased activity
Cloning: expression of wild-type, exchange mutants and open-reading-frame mutant in Escherichia coli, all glutathione-S-transferase-tagged
Purification: fragment mutant and exchange mutants from recombinant E. coli
Names used: mRNA 5' cap-specific (nucleoside-2'-O)-methyltransferase (i.e. VP39)

Latner, D.R.; Xiang, Y.; Lewis, J.I.; Condit, J.; Condit, R.C. The vaccinia virus bifunctional gene J3 (nucleoside-2'-O-)-methyltransferase and poly(A) polymerase stimulatory factor is implicated as a positive transcription elongation factor by two genetic approaches (2000), Virology, 269, 345-355.
Organisms: Vaccinia virus
Protein: J3 protein
Variants: G96D (mutation in J3 protein with nucleoside-2-O'-methyltransferase activity evokes a phenotype with abnormally long RNA transcripts analogously to A18 gene-mutation Cts23); G96D (double mutant G96D plus Cts23 mutation in gene A18 shows that the J3-mutants serves as an extragenic suppressor of A18-Cts23 mutant)

Hu, G.; Tsai, A.L.; Quiocho, F.A. Insertion of an N7-methylguanine mRNA cap between two coplanar aromatic residues of a cap-binding protein is fast and selective for a positively charged cap (2003), J. Biol. Chem., 278, 51515-51520.
Organisms: Vaccinia virus
Reaction and mechanism: S-adenosyl-L-methionine + a 5'-(N7-methyl 5'-triphosphoguanosine)-(ribonucleotide)-[mRNA] = S-adenosyl-L-homocysteine + a 5'-(N7-methyl 5'-triphosphoguanosine)-(2'-O-methyl-ribonucleotide)-[mRNA] (simple one-step reaction mechanism, only the positively charged keto tautomer of the cap is recognized and bound. Binding is achieved almost entirely by the interactions of m7guanosine with two aromatic residues in a cation-pi sandwich)
Variants: F180W (no apparent defects in catalytic activity)
Names used: VP39

Benarroch, D.; Egloff, M.P.; Mulard, L.; Guerreiro, C.; Romette, J.L.; Canard, B. A structural basis for the inhibition of the NS5 Dengue Virus mRNA 2'-O-methyltransferase domain by ribavirin 5'-triphosphate (2004), J. Biol. Chem., 279, 35638-35643.
Organisms: Dengue virus
Protein: P12823
Inhibitors (-): 3'-deoxy-ribavirin 5'-triphosphate (binds almost as efficiently as ribavirin 5-triphosphate); acyclovir triphosphate; EICAR 5'-triphosphate; ribavirin 5'-triphosphate (50% inhibition at 0.1 mM)
Crystal structure: in complex with ribavirin 5-triphosphate and S-adenosyl-L-methionine
Names used: NS5MTase

Mastrangelo, E.; Bollati, M.; Milani, M.; de Lamballeire, X.; Brisbare, N.; Dalle, K.; Lantez, V.; Egloff, M.P.; Coutard, B.; Canard, B.; Gould, E.; Forrester, N.; Bolognesi, M. Preliminary characterization of (nucleoside-2-O-)-methyltransferase crystals from Meaban and Yokose flaviviruses (2006), Acta Crystallogr. Sect. F, F62, 768-770.
Organisms: Meaban virus, Yokose virus
Crystal structure: by vapour-diffusion, to 2.7 A resolution, in complex with S-adenosyl-l-methionine, crystals belong to the orthorhombic space group P21212, with unit-cell parameters a = 58.7, b = 126.6, c = 156.1 A, presence of three MTase molecules in the asymmetric unit, with a solvent content of 57.7%, residues Lys62, Asp147, Lys184 and Glu220 specifically characterize the active-site region [Yokose virus]; by vapour-diffusion, to 2.8 A resolution, in complex with S-adenosyl-l-methionine, crystals belong to the tetragonal space group P43, with unit-cell parameters a = b = 83.0, c = 170.2 A, presence of four MTase molecules per asymmetric unit and a corresponding solvent content of 49.9%, residues Lys62, Asp147, Lys184 and Glu220 specifically characterize the active-site region [Meaban virus]
Cloning: as N-terminal His6-tag expressed in a pDEST 14 HN expression vector and transformed into Escherichia coli Rosetta (DE3) pRos [Meaban virus, Yokose virus]
Purification: by gel filtration [Meaban virus, Yokose virus]
Application: analysis (sequence homology relative to Dengue virus 2'OMTase) [Meaban virus, Yokose virus]
Names used: (nucleoside-2'-O-)-methyltransferase [Meaban virus, Yokose virus]; 2'OMTases [Meaban virus, Yokose virus]

Li, C.; Gershon, P.D. pKa of the mRNA cap-specific 2-O-methyltransferase catalytic lysine by HSQC NMR detection of a two-carbon probe (2006), Biochemistry, 45, 907-917.
Organisms: Vaccinia virus
Protein: OPG102 (P07617)
Substrates and products: S-adenosyl-L-methionine + m7G-(5')pppGpApApA -> ?
Variants: C272S/K175C/R209K (2-bromoethylamine reveals 64% target site modification in a overnight reaction at 37°C, unmodified mutant has no detectable methyltransferase activity, whereas the modified protein is active, exhibiting 20-30% of the specific catalytic rate of wild-type); K175C (aziridine reveals 66.7% target site modification in a 4 h, room temperature reaction, equivalent modification level achieved in an overnight incubation using 2-bromoethylamine at 37°C, but protein losses due to aggregation during the modification reaction are, notably, negligible in the lower temperature/shorter duration reactions employed for aziridine)
Cloning: mutant C272S/K175C/R209K
Application: analysis (characterization of the side chain pKa for a single lysine analogue within a 316-residue protein containing 21 lysines and 1678 carbon atoms at natural isotope abundance, achieved by the single reactive cysteine of a K175C mutant of VP39 modified to S-(beta-aminoethyl)cysteine (gamma-thialysine) using freshly prepared (13C)aziridine at room temperature)
Names used: mRNA cap-specific 2'-O-methyltransferase; VP39

Li, J.; Fontaine-Rodriguez, E.C.; Whelan, S.P. Amino acid residues within conserved domain VI of the vesicular stomatitis virus large polymerase protein essential for mRNA cap methyltransferase activity (2005), J. Virol., 79, 13373-13384.
Organisms: vesicular stomatitis virus
Variants: D1762A with pinpoint plaque morphologies and replication defects in single-step growth assays, viral RNA and protein synthesis is diminished; E1833A with pinpoint plaque morphologies and most significant replication defects in single-step growth assays, viral RNA and protein synthesis is diminished; E1833Q delay in replication; G1674A does not significantly perturb viral growth and gene expression, replicates with almost indistinguishable kinetics to recombinant vesicular stomatitis virus vesicular stomatitis virus; K1651A with pinpoint plaque morphologies and most significant replication defects in single-step growth assays, viral RNA and protein synthesis is diminished; K1795A most significant defect in replication; K1795A with pinpoint plaque morphologies and replication defects in single-step growth assays, viral RNA and protein synthesis is diminished
Cloning: transfection of BHK-21 cells
Purification: by centrifugation
Application: domain VI of vesicular stomatitis virus L protein functions as a methyltransferase, active-site residues K1651, D1762, K1795, and E1833 within domain VI are essential for mRNA cap methylation vesicular stomatitis virus
Names used: mRNA cap methyltransferase

Arhin, G.K.; Li, H.; Ullu, E.; Tschudi, C. A protein related to the vaccinia virus cap-specific methyltransferase VP39 is involved in cap 4 modification in Trypanosoma brucei (2006), RNA, 12, 53-62.
Organisms: Trypanosoma brucei
Protein: Tb11.02.2500 (Q385S9), Tb09.211.3130 (Q38DJ3)
Localisation: nucleus
Variants: K266A (proteins similar to that of the wild-type TbMT57-HA protein, defective in the biogenesis of the SL cap 4 structure); trans-splicing utilization of the SL RNA is not detectably affected in mt57-/- cells, SS1 proteins similar to that of the wild-type TbMT57-HA protein, defective in the biogenesis of the SL cap 4 structure
Molecular weight: 48000 Da; 57000 Da
Application: related to the vaccinia virus VP39 cap 2'-O-methyltransferase, may has a minor role in the biogenesis of the SL RNA cap 4 structure; relatively low overall sequence conservation between vaccinia virus VP39 and TbMT57, has a major role in the biogenesis of the SL RNA cap 4 structure
Names used: cap-specific 2'-O-methyltransferase; MT57; TbMT48; TbMT57

Selisko, B.; Peyrane, F.F.; Canard, B.; Alvarez, K.; Decroly, E. Biochemical characterization of the (nucleoside-2'O)-methyltransferase activity of dengue virus protein NS5 using purified capped RNA oligonucleotides (7Me)GpppAC(n) and GpppAC(n) (2010), J. Gen. Virol., 91, 112-121.
Organisms: Dengue virus, feline coronavirus
Natural substrates and products: maximum 2'O-MTase activity requires the cap and at least 6 nucleotides [Dengue virus]; the enzyme shows highest activity towards 7Me-GpppA-Cn where n equals at least four, and does not methylate GpppAC5 or pppAC5 [feline coronavirus]; S-adenosyl-L-methionine + 7Me-GpppA-C5 -> S-adenosyl-L-homocysteine + 7Me-GpppA-2'OMe-C5 [feline coronavirus]; S-adenosyl-L-methionine + 7Me-GpppA-C5 -> S-adenosyl-L-homocysteine + 7Me-GpppA-2'OMe-C5 (exclusive methylation at the 2'O position) [Dengue virus]; S-adenosyl-L-methionine + 7Me-GpppA-Cn -> S-adenosyl-L-homocysteine + 7Me-GpppA-2'OMe-Cn (exclusive methylation at the 2'O position) [Dengue virus]; S-adenosyl-L-methionine + GpppA-Cn -> S-adenosyl-L-homocysteine + GpppA-2'OMe-Cn (exclusive methylation at the 2'O position) [Dengue virus]
Metals and ions: K+ (110% activity in the presence of 10 mM KCl, in Tris-HCl buffer (pH 7.5)) [Dengue virus]; Mg2+ (maximum activity in the presence of 1 mM) [feline coronavirus]
Activators (+): 2',3',5'-tri-O-acetyladenosine (about 20% increased activity at 0.1 mM) [Dengue virus]; 2',3',5'-tri-O-acetyladenosine (about 50% increased activity at 0.1 mM) [feline coronavirus]; 3-deazaadenosine (about 10% increased activity at 0.1 mM) [feline coronavirus]; 5'-deoxy-5'-(methylthio)adenosine (about 75% increased activity at 0.1 mM) [feline coronavirus]; 5'-deoxy-5'-methylthioadenosine (about 10% increased activity at 0.1 mM) [Dengue virus]; 5'-S-isobutylthio-5'-deoxyadenosine (about 60% increased activity at 0.1 mM) [feline coronavirus]; ribavirin (about 10% increased activity at 0.1 mM) [feline coronavirus]; ribavirin triphosphate (about 20% increased activity at 0.1 mM) [feline coronavirus]
Inhibitors (-): 5'-S-isobutylthio-5'-deoxyadenosine (about 25% inhibition at 0.1 mM) [Dengue virus]; 5-ethynyl-1-beta-D-ribofuranosylimidazole-4-carboxamide triphosphate (about 40% inhibition at 0.1 mM) [Dengue virus]; deazaadenosine (about 5% inhibition at 0.1 mM) [Dengue virus]; ribavirin (about 10% inhibition at 0.1 mM) [Dengue virus]; ribavirin triphosphate (about 50% inhibition at 0.1 mM) [Dengue virus]; S-(5'-adenosyl)-L-cysteine (about 25% inhibition at 0.1 mM) [feline coronavirus]; S-5'-adenosyl-L-cysteine (about 5% inhibition at 0.1 mM) [Dengue virus]; S-adenosyl-L-homocysteine (complete inhibition at 0.1 mM) [Dengue virus]; S-adenosyl-L-homocysteine (about 25% inhibition at 0.1 mM) [feline coronavirus]; sinefungin (complete inhibition at 0.1 mM) [Dengue virus]; sinefungin (about 5% inhibition at 0.1 mM) [feline coronavirus]
IC50: 0.00034 mM for S-adenosyl-L-homocysteine (in 40 mM Tris-HCl, pH 7.5, at 30°C) [Dengue virus]; 0.00063 mM for sinefungin (in 40 mM Tris-HCl, pH 7.5, at 30°C) [Dengue virus]; 0.144 mM for S-adenosyl-L-homocysteine [feline coronavirus]
KM: 0.000394 mM for 7Me-GpppA-C5 (in 40 mM Tris-HCl, pH 7.5, at 30°C) [Dengue virus]; 0.00326 mM for S-adenosyl-L-methionine (in 40 mM Tris-HCl, pH 7.5, at 30°C) [Dengue virus]
Variants: D113A (about 110% substrate binding and activity compared to the wild type enzyme) [feline coronavirus]; D129A (about 40% substrate binding and activity compared to the wild type enzyme) [feline coronavirus]; D221A (about 115% substrate binding and activity compared to the wild type enzyme) [feline coronavirus]; D247A (about 75% substrate binding and activity compared to the wild type enzyme) [feline coronavirus]; E202A (about 30% substrate binding and activity compared to the wild type enzyme) [feline coronavirus]; F173A (about 20% substrate binding and activity compared to the wild type enzyme) [feline coronavirus]; K169A (about 20% substrate binding and activity compared to the wild type enzyme) [feline coronavirus]; K45A (about 1% substrate binding and activity compared to the wild type enzyme) [feline coronavirus]; W4A (about 90% substrate binding and activity compared to the wild type enzyme) [feline coronavirus]; Y14A (about 10% substrate binding and activity compared to the wild type enzyme) [feline coronavirus]; Y29A (about 15% substrate binding and activity compared to the wild type enzyme) [feline coronavirus]
Subunits: homodimer (2 * 35000, SDS-PAGE) [feline coronavirus]
Molecular weight: 35000 Da (2 * 35000, SDS-PAGE) [feline coronavirus]; 65000 Da (gel filtration) [feline coronavirus]
pH optimum: 7.5 [feline coronavirus]; 8 [Dengue virus]
pH range: 7-9 [Dengue virus]
pH stability: 10 (at basic pH, 2'O-MTase activity is practically non-existent and neither Mg2+ nor KCl is able to activate the methyl transfer at pH 10.0) [Dengue virus, feline coronavirus]
Cloning: expressed in Escherichia coli C41(DE3) cells [feline coronavirus]
Purification: Sepharose resin column chromatography and Superdex 200 gel filtration [feline coronavirus]
Names used: (nucleoside-2'O)-methyltransferase (part of the NS5 protein) [Dengue virus]; 2'O-MTase [Dengue virus, feline coronavirus]; nonstructural protein 16 [feline coronavirus]; nonstructural protein 16 methyltransferase [feline coronavirus]; nonstructural protein 5 methyltransferase [Dengue virus]; NS5MTase (the protein contains mRNA cap (guanine N-7) methyltransferase and (nucleoside-2'O)-methyltransferase activities) [Dengue virus]; nsp16 [feline coronavirus]; RNA (nucleoside-2'O)-methyltransferase [feline coronavirus]; S-adenosyl-L-methionine-dependent mRNA cap MTase [feline coronavirus]